TRAV10 (Homo sapiens): relations recorded in Comparative Toxicogenomics Database

TRAV10 is affected by amphotericin B [PMID 28534445].